R05D11.9, Protein R05D11.9 (Caenorhabditis elegans)
===================================================

Lipid-related gene in the LIPID MAPS Proteome Database (LMP008104). Gene ID 172650. UniProt Q95ZR2.

Synonyms: CELE_R05D11.9
GO function: sphingomyelin phosphodiesterase D activity (ISS)
GO process: sphingomyelin catabolic process (ISS)
GO component: endoplasmic reticulum (ISS); Golgi apparatus (ISS); trans-Golgi network (ISS)
Domains: Sphingomyelin phosphodiesterase 4